PACS2 (phosphofurin acidic cluster sorting protein 2)
Signalling relations curated in SPIKE. Organism: Homo sapiens.

Interacts with: SFN [PMID 15778465]